bhlhe41 (ZFIN:ZDB-GENE-050419-146)
GO-CAM causal activity model. Organism: Danio rerio.

Annotated activities:
- bhlhe41 acts causally upstream of or within response to cold [PMID 27846817]
- bhlhe41 acts causally upstream of or within negative regulation of DNA-templated transcription [PMID 17097613]
- bhlhe41 acts causally upstream of or within sleep [PMID 28223099]